AMP biosynthesis via salvage pathway in Levilactobacillus brevis (strain ATCC 367 / BCRC 12310 / CIP 105137 / JCM 1170 / LMG 11437 / NCIMB 947 / NCTC 947) (Lactobacillus brevis)

Class: Purine metabolism

Sub-pathway: AMP from adenine
Step 1 of 1: Adenine phosphoribosyltransferase, gene apt (LVIS_1376), UniProt Q03QP8, EC 2.4.2.7
  AMP + diphosphate = 5-phospho-alpha-D-ribose 1-diphosphate + adenine [RHEA:16609]
  Location: Cytoplasm
  Evidence for the pathway: by sequence model
